A pathway in Homo sapiens.

Steps of the pathway (the order is not curated; it follows the arrows of the diagram):
1. Na⁺ is linked to Na⁺ [cerebellar purkinje cell] (catalysed by (GRIA2, GRIA1 {P}, GRIA3, GRIA4))
2. Ligands binds GRM1
3. Ca²⁺ is linked to Ca²⁺ [cerebellar purkinje cell] (catalysed by CACNA1A)
4. Ca²⁺ is linked to Ca²⁺ [cerebellar purkinje cell] (catalysed by TRPC3 {P})
5. PIP2 [cerebellar purkinje cell] => DAG [cerebellar purkinje cell] (catalysed by (PLCB1 (LOC105372522), PLCB2, PLCB3, PLCB4))
6. PIP2 [cerebellar purkinje cell] => IP3 [cerebellar purkinje cell] (catalysed by (PLCB1 (LOC105372522), PLCB2, PLCB3, PLCB4))
7. DAG [cerebellar purkinje cell] binds PRKCG {P} [cerebellar purkinje cell]
8. PRKCG {P} [cerebellar purkinje cell] -> (GRIA2, GRIA1 {P}, GRIA3, GRIA4)
9. PRKCG {P} [cerebellar purkinje cell] -| TRPC3 {P}
10. IP3 [cerebellar purkinje cell] => PI(3,4,5)P3 [cerebellar purkinje cell]
11. IP3 [cerebellar purkinje cell] binds IP3R1 (ITPR1) [cerebellar purkinje cell]
12. PI(3,4,5)P3 [cerebellar purkinje cell] -> PDK1 [cerebellar purkinje cell]
13. PDK1 [cerebellar purkinje cell] -> PRKCG {P} [cerebellar purkinje cell]
14. Ca²⁺ [cerebellar purkinje cell] is linked to Ca²⁺ (catalysed by ATP2B2)
15. Ca²⁺ [cerebellar purkinje cell] binds PRKCG {P} [cerebellar purkinje cell]
16. Ca²⁺ [ER] is linked to Ca²⁺ [cerebellar purkinje cell] (catalysed by RYR3 [ER])
17. Ca²⁺ [ER] is linked to Ca²⁺ [cerebellar purkinje cell] (catalysed by IP3R1 (ITPR1) [cerebellar purkinje cell])

Also drawn, without a connecting line: (GNAQ, GNA11, GNA14, GNA15); HOMER3 [cerebellar purkinje cell]; CA8 [cerebellar purkinje cell]; Ca²⁺ [ER]

Gene products (22): GRIA2, HOMER3, RYR3, TRPC3, GNAQ, GRM1, GRIA1, CACNA1A, ITPR1, LOC105372522, CA8, PRKCG, PDK1, PLCB2, PLCB3, PLCB4, GNA11, GNA14, GNA15, GRIA3, GRIA4, ATP2B2

Small molecules: Ligands, Na⁺, IP3, PI(3,4,5)P3, Ca²⁺, DAG, PIP2

Pathway name: PKC-gamma calcium signaling in ataxia
Homo sapiens pathway, WikiPathways WP4760
Classified as: pyramidal neuron; altered calcium homeostasis pathway; neurodegenerative disease; hereditary ataxia; Purkinje cell

PKC-gamma calcium-signaling pathway in Ataxia. 
Upon ligand binding, the mGluR1 receptor is followed by activation of Gq causing PLC-mediated hydrolysis of PIP2 into IP3 and DAG. Binding of IP3 to the IP3R1 induces Ca²⁺ release from the endoplasmic reticulum to the cytoplasm. This step is controlled by CAR8, which can inhibit binding of IP3 to the IP3R1. Simultaneous binding of Ca²⁺ to PKC-gamma C2 domain and of DAG to the C1 domain of PKC-gamma  induce translocation of PKC-gamma to the plasma membrane. There, the pseudosubstrate is released from the kinase domain, allowing phosphorylation of downstream target proteins, including GRIA1. PKC exerts an inhibitory effect on TRPC3 channel either directly through phosphorylation or indirectly. 
A rise of the intracellular calcium concentration can also be mediated by the voltage-gated Ca²⁺ channel Cav2.1 or TRPC3. Conversely, PMCA2 can efficiently remove Ca²⁺ from the cytoplasm.

Mutations:
* mGluR1 - Ataxia
* CA8: Ataxia
* IP3R1: spinocerebellar ataxia type 1,2,3 / 15,16 / 29
* PRKCG: spinocerebellar ataxia type 14 
* CACNA1A: spinocerebellar ataxia type 6
* TRPC3: spinocerebellar ataxia type 41
* ATP2B2: Ataxia

This pathway is based on fig 1B from Shimobayashi and Kapfhammer.

Diagram labels: Cerebellar Purkinje cell
References:
- Shimobayashi E et al. (2018) Calcium Signaling, PKC Gamma, IP3R1 and CAR8 Link Spinocerebellar Ataxias and Purkinje Cell Dendritic Development. Curr Neuropharmacol. PMID 28554312